KAZN (Homo sapiens): relations recorded in Comparative Toxicogenomics Database
This database curates links between chemicals and genes. Its gene-to-gene pairs are inferred by rule, often only because both genes are linked to the same chemical, so the cited papers may not show a direct effect.

KAZN has its expression controlled by ESR2 [PMID 19059307, 20404318].
KAZN is affected by (-)-epigallocatechin 3-gallate [PMID 22079256]; 17beta-estradiol [PMID 20404318, 20660070, 23019147, 31614463, 36828454]; 4,4'-sulfonyldiphenol [PMID 31601247]; Aflatoxin B2 alpha [PMID 30157460]; Arsenic [PMID 25304211]; CH-223191 [PMID 28655636]; FR900359 [PMID 37730182]; N(alpha)-methyl-L-tryptophan [PMID 31054353]; N,N,N',N'-tetrakis(2-pyridylmethyl)ethylenediamine [PMID 12756304]; S-(1,2-dichlorovinyl)-L-cysteine [PMID 35811015]; aflatoxin B1 [PMID 27153756, 30157460]; amphotericin B [PMID 28534445]; aristolochic acid A [PMID 33212167]; benzo[a]pyrene [PMID 27901495, 30157460]; benzo[e]pyrene [PMID 30157460]; bisphenol A [PMID 23019147, 31601247, 36232920, 36828454]; butanal [PMID 26079696]; caffeine [PMID 35688186]; copper(II) sulfate [PMID 19549813]; cyclosporin A [PMID 25562108]; dicrotophos [PMID 28302478]; formaldehyde [PMID 20655997]; fulvestrant [PMID 31601247]; genistein [PMID 23019147]; malathion [PMID 37047231].
KAZN is affected by methapyrilene [PMID 30157460]; methyl methanesulfonate [PMID 23649840]; perfluorooctanoic acid [PMID 36326898]; potassium chromate [PMID 22079256]; progesterone [PMID 20660070]; propanal [PMID 26079696]; quercetin [PMID 21632981]; raloxifene hydrochloride [PMID 19059307]; sodium arsenite [PMID 21925251, 28589171, 34032870]; tamoxifen [PMID 19059307]; trichostatin A [PMID 24935251]; uranium atom [PMID 15672453]; valproic acid [PMID 23179753, 24935251, 27188386]; zearalenone [PMID 36828454]; zinc sulfate [PMID 12756304].